MNXR102265: 5-beta-cholestane-3-alpha,7-alpha,12-alpha-triol 27-hydroxylase

Reaction: (25R)-5beta-cholestane-3alpha,7alpha,12alpha,26-tetrol + NADP(+) = H(+) + (25R)-3alpha,7alpha,12alpha-trihydroxy-5beta-cholestan-26-al + NADPH
Mass and charge balanced.

The same reaction in each source database:
- BiGG P45027A12m (5-beta-cholestane-3-alpha,7-alpha,12-alpha-triol 27-hydroxylase): H+ + Nicotinamide adenine dinucleotide phosphate - reduced + 3alpha,7alpha,12alpha-Trihydroxy-5beta-cholestan-26-al = Nicotinamide adenine dinucleotide phosphate + 3alpha,7alpha,12alpha,26-Tetrahydroxy-5beta-cholestane
- VMH P45027A12m: Nicotinamide adenine dinucleotide phosphate + 5beta-cholestane-3alpha,7alpha,12alpha,26-tetrol => h + Nicotinamide adenine dinucleotide phosphate - reduced + 3alpha,7alpha,12alpha-trihydroxy-5beta-cholestan-26-al
